A KEGG ortholog group

Pathways
DNA replication (map03030)
Mismatch repair (map03430)
Homologous recombination (map03440)

Functional classification
KEGG Orthology (KO) > Brite Hierarchies > Protein families: genetic information processing > DNA replication proteins
KEGG Orthology (KO) > Brite Hierarchies > Protein families: genetic information processing > DNA repair and recombination proteins
Enzymes > 2. Transferases > 2.7  Transferring phosphorus-containing groups > 2.7.7  Nucleotidyltransferases > 2.7.7.7  DNA-directed DNA polymerase
DNA replication proteins > Prokaryotic type > DNA Replication Elongation Factors > Elongation factors (bacterial) > DNA polymerase III holoenzyme
DNA repair and recombination proteins > Prokaryotic type > SSBR (single strand breaks repair) > MMR (mismatch excision repair) > DNA polymerase III holoenzyme
DNA polymerases [br01612.html] > DNA polymerases in prokaryotes, eukaryotes and viruses

Name of this ortholog: DNA polymerase III subunit alpha
KEGG ortholog K02337
Symbol: dnaE
EC: 2.7.7.7

Genes in model organisms
Escherichia coli K-12 MG1655: dnaE
Bacillus subtilis subsp. subtilis 168: yorL, dnaE
Mycobacterium tuberculosis H37Rv: dnaE1
Pseudomonas aeruginosa PAO1: dnaE
Synechocystis sp. PCC 6803: dnaE

Cross-references
COG: COG0587
GO: 0003887

References
Lo T et al. A temperature-sensitive mutation in the dnaE gene of Caulobacter crescentus that prevents initiation of DNA replication but not ongoing elongation of DNA. J Bacteriol 186:1205-12 (2004) doi:10.1128/JB.186.4.1205-1212.2004
Engelen S et al. Distinct co-evolution patterns of genes associated to bacterial DNA polymerase III DnaE and PolC. BMC Genomics 13:69 (2012) doi:10.1186/1471-2164-13-69
